ZNF423: innate immunity interactions
Curated in InnateDB. Organism: Homo sapiens.

- ZNF219 interacts with ZNF423 (physical association). anti tag coimmunoprecipitation, epithelial cell, embryonic kidney cell line, PMID 26186194